Compound: Azimilide
KEGG compound C13777

[Properties]
* Formula: C23H28ClN5O3
* Exact mass: 457.1881
* Mol weight: 457.95

[Pathways]
* Antiarrhythmic drugs (map07037)
* Potassium channel blocking and opening drugs (map07232)

[Cross-references]
* CAS: 149908-53-2
* PubChem: 854022
* ChEBI: 34545
* NIKKAJI: J566.960J
